Caption: The red and the green lines indicate genes with up-regulated and down-regulated, respectively.
Paper: Induction of Viable but Nonculturable State in Rhodococcus and Transcriptome Analysis Using RNA-seq. Xiaomei Su, et al. PLoS One. 2016;11(1):e0147593. PMC4725852, F5
Pathway figure: Induction of Viable but Nonculturable State in Rhodococcus and Transcriptome Analysis Using RNA-seq
